13 reactions in ModelSEED biochemistry, ordered through shared intermediates.

1. rxn03108 | ATP:4-amino-2-methyl-5-phosphomethylpyrimidine phosphotransferase | ADP + 4-Amino-2-methyl-5-diphosphomethylpyrimidine => ATP + 4-Amino-5-phosphomethyl-2-methylpyrimidine | EC 2.7.4.7
2. rxn03909 | 1-Deoxy-D-xylulose-5-phosphate pyruvate-lyase (carboxylating) | Pyruvate + H+ + Glyceraldehyde3-phosphate <=> CO2 + 1-deoxy-D-xylulose5-phosphate | EC 2.2.1.7; dG'0 -8.1 +/- 1.3 kcal/mol (Group contribution)
3. rxn27289 | thiazole synthase | 1-deoxy-D-xylulose5-phosphate + Iminoglycine + Thiocarboxyadenylated-ThiS-Proteins <=> 2 H2O + H+ + 2-[(2R,5Z)-2-Carboxy-4-methylthiazol-5(2H)-ylidene]ethyl phosphate + Thi-S | EC 2.8.1.10
4. rxn16823 | 2-(2-carboxy-4-methylthiazol-5-yl)ethyl phosphate isomerase | 2-[(2R,5Z)-2-Carboxy-4-methylthiazol-5(2H)-ylidene]ethyl phosphate => 2-(2-Carboxy-4-methylthiazol-5-yl)ethyl phosphate | EC 5.3.99.10
5. rxn23042 | thiamine-phosphate diphosphorylase | 2 H+ + 4-Amino-2-methyl-5-diphosphomethylpyrimidine + 2-(2-Carboxy-4-methylthiazol-5-yl)ethyl phosphate => CO2 + PPi + Thiamine phosphate | EC 2.5.1.3
6. rxn00438 | ATP:thiamin-phosphate phosphotransferase | ATP + H+ + Thiamine phosphate => ADP + TPP | EC 2.7.4.16; dG'0 -2.1 +/- 1.8 kcal/mol (dGPredictor)
7. rxn20643 | thiC (gene name) | S-Adenosyl-L-methionine + AIR => Formate + L-Methionine + 2 H+ + CO + 4-Amino-5-phosphomethyl-2-methylpyrimidine + 5'-Deoxyadenosine | EC 4.1.99.17
8. rxn23045 | glycine oxidase | O2 + Glycine => H2O2 + Iminoglycine | EC 1.4.3.19
9. rxn23050 | RXN-12621.c | H+ + Adenylated-ThiS-Proteins + Persulfurated-L-cysteine-desulfurases <=> AMP + L-Cysteine-Desulfurases + Thiocarboxyadenylated-ThiS-Proteins
10. rxn26037 | IscS | L-Cysteine + L-Cysteine-Desulfurases <=> L-Alanine + H+ + Persulfurated-L-cysteine-desulfurases | EC 2.8.1.7
11. rxn25839 | ATP:[ThiS] adenylyltransferase | ATP + H+ + Thi-S <=> PPi + Adenylated-ThiS-Proteins | EC 2.7.7.73, 2.7.7.M15
12. rxn44355 | unnamed reaction | C15812 + Adenylated-ThiS-Proteins + Donor-H2 <=> AMP + H+ + Acceptor + L-Cysteine-Desulfurases + Thiocarboxyadenylated-ThiS-Proteins | EC 2.8.1.M3
13. rxn42413 | L-cysteine:[enzyme cysteine] sulfurtransferase | L-Cysteine + L-Cysteine-Desulfurases <=> L-Alanine + C15812

Name of this MetaCyc pathway: superpathway of thiamine diphosphate biosynthesis II
Classes: Thiamine Biosynthesis; Vitamin Biosynthesis; Cofactor, Prosthetic Group, Electron Carrier, and Vitamin Biosynthesis
Contains: 4-amino-2-methyl-5-diphosphomethylpyrimidine biosynthesis; L-alanine biosynthesis III; thiamine diphosphate biosynthesis II (Bacillus); thiazole biosynthesis II (aerobic bacteria)